Pathway: terpenoid biosynthesis
Organism: Oryza sativa subsp. japonica (Rice)

Class: Secondary metabolite biosynthesis

Member: Ent-copalyl diphosphate synthase 2, chloroplastic, gene CPS2 (Os02g0571100), UniProt Q6Z5I0, EC 5.5.1.13
  (2E,6E,10E)-geranylgeranyl diphosphate => ent-copalyl diphosphate [RHEA:14841] PMID:15542489
  Cofactors: Mg(2+)
  Location: Plastid, chloroplast
  Evidence for the pathway: experimental (PMID:15542489)
Member: Ent-beyerene synthase KSL2, chloroplastic, gene KSL2 (Os04g0612000), UniProt Q0JA81, EC 4.2.3.229, 4.2.3.19
  ent-copalyl diphosphate => ent-beyerene + diphosphate [RHEA:79011] PMID:25824047
  ent-copalyl diphosphate => ent-kaur-16-ene + diphosphate [RHEA:22220] PMID:25824047
  Cofactors: Mg(2+)
  Location: Plastid, chloroplast
  Evidence for the pathway: experimental (PMID:25824047)
Member: Ent-pimara-8(14),15-diene synthase, gene KSL5 (Os02g0571300), UniProt Q6Z5J6, EC 4.2.3.30
  ent-copalyl diphosphate => ent-pimara-8(14),15-diene + diphosphate [RHEA:25540] PMID:16861806, PMID:17456599
  Cofactors: Mg(2+)
  Evidence for the pathway: experimental (PMID:16861806, PMID:17456599)
Member: Ent-isokaur-15-ene synthase, gene KSL6 (Os02g0571800), UniProt A4KAG8, EC 4.2.3.103
  ent-copalyl diphosphate => ent-isokaurene + diphosphate [RHEA:25759] PMID:16861806, PMID:17456599
  Cofactors: Mg(2+)
  Function: Involved in the biosynthesis of ent-kaurene diterpenoids natural products (PubMed:16861806, PubMed:17456599). Catalyzes the conversion of ent-copalyl diphosphate to the phytoalexin precursor ent-isokaur-15-ene (PubMed:16861806, PubMed:17456599).
  Evidence for the pathway: experimental (PMID:16861806, PMID:17456599)
Member: S-(+)-linalool synthase, chloroplastic, gene LIS (Os02g0121700), UniProt Q6ZH94, EC 4.2.3.25
  (2E)-geranyl diphosphate + H2O = (S)-linalool + diphosphate [RHEA:24116]
  Cofactors: Mg(2+), Mn(2+)
  Location: Plastid, chloroplast
  Function: Involved in monoterpene (C10) biosynthesis. The major product is S-(+)-linalool. Linalool production is induced by jasmonate in response to pathogen attack, it possesses antibacterial activity and is important for resistance to the bacterial blight pathogen Xanthomonas oryzae pv. oryzae (Xoo). Plants over-expressing linalool synthase display enhanced resistance to Xoo.
  Evidence for the pathway: curator inference
